Nitrogen metabolism (KEGG pathway; reactions matched in BKMS-react)

1. formamide + H2O = formate + NH3
   enzyme: formamidase (EC 3.5.1.49); N,N-dimethylformamidase (EC 3.5.1.56)
   note: natural substrates
   ids: KEGG R00524; MetaCyc FORMAMIDASE-RXN; BRENDA BR22693
2. a nitrile + 2 H2O = a carboxylate + NH3
   enzyme: nitrilase (EC 3.5.5.1) [Arabidopsis thaliana NIT1, NIT2, NIT3, NIT4]; ricinine nitrilase (EC 3.5.5.2); Arylacetonitrilase (EC 3.5.5.5); Aliphatic nitrilase (EC 3.5.5.7)
   note: general reaction; natural substrates
   ids: KEGG R00540; MetaCyc 3.5.5.1-RXN,3.5.5.7-RXN; BRENDA BR22747,BR3292
3. 2 L-glutamate + NADP+ = L-glutamine + 2-oxoglutarate + NADPH + H+
   enzyme: glutamate synthase (NADPH) (EC 1.4.1.13) [Escherichia coli K-12 gltB, gltD; Bacillus subtilis subsp. subtilis str. 168 gltA, gltB]; glutamate synthase (NAD(P)H) (EC 1.4.1.B5)
   note: two-step reaction (see R00256+R00248); natural substrates
   ids: KEGG R00114; MetaCyc GLUTAMATESYN-RXN; SABIO-RK 694; BRENDA BR36861
4. 2 L-glutamate + NAD+ = L-glutamine + 2-oxoglutarate + NADH + H+
   enzyme: glutamate synthase (NADPH) (EC 1.4.1.13) [Escherichia coli K-12 gltB, gltD; Bacillus subtilis subsp. subtilis str. 168 gltA, gltB]; glutamate synthase (NADH) (EC 1.4.1.14) [Saccharomyces cerevisiae S288C GLT1; Arabidopsis thaliana GLT1]
   note: natural substrates
   ids: KEGG R00093; MetaCyc GLUTAMATE-SYNTHASE-NADH-RXN; SABIO-RK 675; BRENDA BR36862
5. L-glutamate + H2O + NAD+ = 2-oxoglutarate + NH3 + NADH + H+
   enzyme: alanine dehydrogenase (EC 1.4.1.1) [Bacillus subtilis subsp. subtilis str. 168 ald]; glutamate synthase (NADH) (EC 1.4.1.14) [Saccharomyces cerevisiae S288C GLT1; Arabidopsis thaliana GLT1]; glutamate dehydrogenase (EC 1.4.1.2) [Saccharomyces cerevisiae S288C GDH2; Bacillus subtilis subsp. subtilis str. 168 rocG, gudB]; aspartate dehydrogenase (EC 1.4.1.21); secondary-alkyl amine dehydrogenase [NAD(P)+] (EC 1.4.1.28); glutamate dehydrogenase [NAD(P)+] (EC 1.4.1.3) [Homo sapiens GLUD1, GLUD2; Mus musculus Glud1; Arabidopsis thaliana GDH1, GDH2, GSH3]; glutamate dehydrogenase (NADP+) (EC 1.4.1.4) [Saccharomyces cerevisiae S288C GDH1, GDH3; Escherichia coli K-12 gdhA]; L-amino-acid dehydrogenase (EC 1.4.1.5)
   note: NADPH (ec 1.4.1.3 and 1.4.1.4, see R00248); natural substrates
   ids: KEGG R00243; MetaCyc GLUTAMATE-DEHYDROGENASE-NADP+-RXN_WOP,GLUTAMATE-DEHYDROGENASE-RXN; SABIO-RK 755; BRENDA BR36868
6. L-glutamate + H2O + NADP+ = 2-oxoglutarate + NH3 + NADPH + H+
   enzyme: glutamate synthase (NADPH) (EC 1.4.1.13) [Escherichia coli K-12 gltB, gltD; Bacillus subtilis subsp. subtilis str. 168 gltA, gltB]; glutamate dehydrogenase (EC 1.4.1.2) [Saccharomyces cerevisiae S288C GDH2; Bacillus subtilis subsp. subtilis str. 168 rocG, gudB]; aspartate dehydrogenase (EC 1.4.1.21); glutamate dehydrogenase [NAD(P)+] (EC 1.4.1.3) [Homo sapiens GLUD1, GLUD2; Mus musculus Glud1; Arabidopsis thaliana GDH1, GDH2, GSH3]; glutamate dehydrogenase (NADP+) (EC 1.4.1.4) [Saccharomyces cerevisiae S288C GDH1, GDH3; Escherichia coli K-12 gdhA]; no enzyme assigned
   note: NADH (ec 1.4.1.3, see R00243); natural substrates
   ids: KEGG R00248; MetaCyc GLUTAMATE-DEHYDROGENASE-NADP+-RXN,GLUTDEHYD-RXN,RXN-20084; SABIO-RK 757; BRENDA BR36869,BS397591_WOP
7. 2 L-glutamate + oxidized ferredoxin = L-glutamine + 2-oxoglutarate + reduced ferredoxin + 2 H+
   enzyme: glutamate synthase (ferredoxin) (EC 1.4.7.1) [Arabidopsis thaliana GLU1, GLU2]
   note: two-step reaction (see R00256+R10086); natural substrates, generic, protein
   ids: KEGG R00021; MetaCyc GLUTAMATE-SYNTHASE-FERREDOXIN-RXN; BRENDA BR36886
8. ATP + L-glutamate + NH3 = ADP + phosphate + L-glutamine
   enzyme: glutamine synthetase (EC 6.3.1.2) [Homo sapiens GLUL; Mus musculus Glul; Saccharomyces cerevisiae S288C GLN1; Escherichia coli K-12 glnA; Arabidopsis thaliana GLN1-1, GLN1-2, GLN1-3, GLN1-4, GLN1-5, GLN2; Bacillus subtilis subsp. subtilis str. 168 glnA]
   note: natural substrates
   ids: KEGG R00253; MetaCyc GLUTAMINESYN-RXN; SABIO-RK 760; BRENDA BR6443
9. 4 reduced flavodoxin + 2 H+ + N2 + 16 ATP + 16 H2O = 4 oxidized flavodoxin + 2 NH4+ + H2 + 16 ADP + 16 phosphate
   enzyme: nitrogenase (flavodoxin) (EC 1.19.6.1)
   note: multi-step reaction (similar to R05185); natural substrates, multi-step reaction, generic
   ids: KEGG R05186; MetaCyc NITROGENASE-FLAVODOXIN-RXN; BRENDA BR40513
10. ethylnitronate + O2 + FMNH2 = acetaldehyde + nitrite + FMN + H2O
   enzyme: nitronate monooxygenase (EC 1.13.12.16) [Saccharomyces cerevisiae S288C YJR149W]; nitroalkane oxidase (EC 1.7.3.1)
   note: Previously classified as 2-nitropropane dioxygenase (EC 1.13.11.32).; natural substrates
   ids: KEGG R00025; MetaCyc 2-NITROPROPANE-DIOXYGENASE-RXN; BRENDA BR47600
11. cyanate + HCO3- + H+ = carbamate + CO2
   enzyme: no enzyme assigned; cyanase (EC 4.2.1.104) [Escherichia coli K-12 cynS; Arabidopsis thaliana CYN]
   note: first step of two-step reaction (see R10079, R03546+R07316)   bicarbonate is recycled (see R10092); This enzyme, which is found in bacteria and plants, is used to decompose cyanate, which can be used as the sole source of nitrogen [|CITS: [7768821][10801492]|. The reaction can be considered as the reverse of 'carbamate = cyanate + H2O', where this is assisted by reaction with bicarbonate and carbon dioxide |CITS: [3110153]|, and hence is classified in sub-subclass 4.2.1. Bicarbonate functions as a recycling substrate |CITS: [3110153]|.; natural substrates
   ids: KEGG R03546; MetaCyc R524-RXN; BRENDA BR48801
12. N2O + NAD+ + H2O = 2 NO + NADH + H+
   enzyme: nitric oxide reductase [NAD(P)+, nitrous oxide-forming] (EC 1.7.1.14); nitric oxide reductase (cytochrome c) (EC 1.7.2.5)
   note: NADPH (see R09446)   P450nor; natural substrates
   ids: KEGG R02492; MetaCyc RXN-12112_WOP,RXN-14138; SABIO-RK 2422; BRENDA BR49574_WOP
13. NH3 + 2 H2O + 6 ferricytochrome c = nitrite + 6 ferrocytochrome c + 7 H+
   enzyme: nitrite reductase (cytochrome; ammonia-forming) (EC 1.7.2.2) [Escherichia coli K-12 nrfA]
   note: natural substrates, protein
   ids: KEGG R05712; BRENDA BR29458
14. nitrogen + H2O + 2 ferricytochrome c = nitrous oxide + 2 ferrocytochrome c + 2 H+
   enzyme: nitrous-oxide reductase (EC 1.7.2.4)
   note: natural substrates, protein
   ids: KEGG R02804; BRENDA BR36994
15. nitrous oxide + 2 ferricytochrome c + H2O = 2 nitric oxide + 2 ferrocytochrome c + 2 H+
   enzyme: nitric oxide reductase (cytochrome c) (EC 1.7.2.5)
   note: The acceptor is cytochrome c551.; natural substrates, protein
   ids: KEGG R00294; BRENDA BR37038
16. hydrazine + 4 ferricytochrome c = N2 + 4 ferrocytochrome c
   enzyme: hydrazine dehydrogenase (EC 1.7.2.8)
   note: natural substrates, protein
   ids: KEGG R07174; BRENDA BR47627
17. nitric oxide + H2O + ferricytochrome c = nitrite + ferrocytochrome c + 2 H+
   enzyme: nitrite reductase (NO-forming) (EC 1.7.2.1); hydroxylamine dehydrogenase (EC 1.7.2.6); sulfite oxidase (EC 1.8.3.1) [Homo sapiens SUOX; Mus musculus Suox; Arabidopsis thaliana SOX]
   note: natural substrates, protein
   ids: KEGG R00783; BRENDA BR48041
18. 2 ferrocytochrome + 2 H+ + nitrate = 2 ferricytochrome + nitrite + H2O
   enzyme: nitrate reductase (cytochrome) (EC 1.9.6.1) [Escherichia coli K-12 napA]
   note: nitrate reductase (cytochrome); natural substrates, protein
   ids: KEGG R03071; BRENDA BR37040
19. NO2- + reduced azurin = NO + oxidized azurin
   enzyme: nitrite reductase (NO-forming) (EC 1.7.2.1)
   note: natural substrates
   ids: KEGG R00785; BRENDA BS260637
20. nitrate + reduced acceptor = nitrite + acceptor
   enzyme: methylenetetrahydrofolate reductase [NAD(P)H] (EC 1.5.1.20) [Saccharomyces cerevisiae S288C MET12; Bacillus subtilis subsp. subtilis str. 168 yitJ]; ferredoxin-nitrate reductase (EC 1.7.7.2);  (EC 1.7.99); nitrate reductase (cytochrome) (EC 1.9.6.1) [Escherichia coli K-12 napA]
   note: natural substrates, generic
   ids: KEGG R00798; BRENDA BS260661
21. 2 ATP + Ammonia + CO2 + H2O <=> 2 ADP + Orthophosphate + Carbamoyl phosphate
   enzyme: carbamoyl-phosphate synthase (ammonia) (EC 6.3.4.16) [Homo sapiens CPS1, CAD; Mus musculus Cps1, Cad; Saccharomyces cerevisiae S288C CPA2, URA2; Escherichia coli K-12 carB; Arabidopsis thaliana CARB; Bacillus subtilis subsp. subtilis str. 168 pyrAB, carB]; carbamoyl-phosphate synthase (glutamine-hydrolysing) (EC 6.3.5.5) [Homo sapiens CAD; Mus musculus Cad; Saccharomyces cerevisiae S288C CPA1, CPA2, URA2; Escherichia coli K-12 carA, carB; Arabidopsis thaliana CARA, CARB; Bacillus subtilis subsp. subtilis str. 168 pyrAA, pyrAB, carA, carB]
   note: natural substrates
   ids: KEGG R00149; SABIO-RK 715; BRENDA BS369145
22. Ammonia + Oxygen + Ubiquinol <=> Hydroxylamine + H2O + Ubiquinone
   enzyme: ammonia monooxygenase (EC 1.14.99.39)
   note: natural substrates
   ids: KEGG R00148
23. 4 reduced ferredoxin + 8 H+ + N2 + 16 ATP + 16 H2O = 4 oxidized ferredoxin + H2 + 2 NH3 + 16 ADP + 16 phosphate
   enzyme: nitrogenase (EC 1.18.6.1); vanadium-dependent nitrogenase (EC 1.18.6.2); nitrogenase (flavodoxin) (EC 1.19.6.1)
   note: multi-step reaction (see R00002+R00067+R00153+R02802+R04782); natural substrates, multi-step reaction, generic, protein
   ids: KEGG R05185; MetaCyc NITROGENASE-RXN,RXN-19345; BRENDA BR40514
24. nitrite + NADP+ + H2O = nitrate + NADPH + H+
   enzyme: nitrate reductase (NADH) (EC 1.7.1.1) [Arabidopsis thaliana NIA1, NIA2]; Nitrate reductase [NAD(P)H] (EC 1.7.1.2); nitrate reductase (NADPH) (EC 1.7.1.3)
   note: NAD+ (ec 1.7.1.2, see R00794); natural substrates
   ids: KEGG R00796; MetaCyc NITRATE-REDUCTASE-NADPH-RXN,NITRATE-REDUCTASE-NADPORNOPH-RXN; BRENDA BR22625
25. nitrite + NAD+ + H2O = nitrate + NADH + H+
   enzyme: xanthine oxidase (EC 1.17.3.2) [Homo sapiens XDH; Mus musculus Xdh]; nitrate reductase (NADH) (EC 1.7.1.1) [Arabidopsis thaliana NIA1, NIA2]; Nitrate reductase [NAD(P)H] (EC 1.7.1.2); nitrate reductase (NADPH) (EC 1.7.1.3)
   note: NADP+ (ec 1.7.1.2, see R00796); natural substrates
   ids: KEGG R00794; MetaCyc NITRATE-REDUCTASE-NADH-RXN,NITRATE-REDUCTASE-NADPORNOPH-RXN_WOP; BRENDA BR22625_WOP
26. nitrite + H2O + oxidized ferredoxin = nitrate + reduced ferredoxin + 2 H+
   enzyme: ferredoxin-nitrate reductase (EC 1.7.7.2)
   note: natural substrates, generic, protein
   ids: KEGG R00791; MetaCyc 1.7.7.2-RXN; BRENDA BR40549
27. carbamate + H+ = NH3 + CO2
   enzyme: cyanase (EC 4.2.1.104) [Escherichia coli K-12 cynS; Arabidopsis thaliana CYN]; ureidoacrylate amidohydrolase (EC 3.5.1.110) [Escherichia coli K-12 rutB];  (EC SPONTANEOUS)
   note: spontaneous   the second step of two-step reaction (see R12625, R09980+R07316 / R12623, R12624+R07316 / R10079, R03546+R07316); natural substrates
   ids: KEGG R07316; MetaCyc RXN0-5222; BRENDA BR48802
28. ATP + carbamate = ADP + carbamoyl phosphate
   enzyme: biotin carboxylase (EC 6.3.4.14) [Saccharomyces cerevisiae S288C ACC1, HFA1; Escherichia coli K-12 accC; Arabidopsis thaliana ACC1, ACC2, CAC2; Bacillus subtilis subsp. subtilis str. 168 accC1, accC2]; carbamoyl-phosphate synthase (ammonia) (EC 6.3.4.16) [Homo sapiens CPS1, CAD; Mus musculus Cps1, Cad; Saccharomyces cerevisiae S288C CPA2, URA2; Escherichia coli K-12 carB; Arabidopsis thaliana CARB; Bacillus subtilis subsp. subtilis str. 168 pyrAB, carB]; carbamoyl-phosphate synthase (glutamine-hydrolysing) (EC 6.3.5.5) [Homo sapiens CAD; Mus musculus Cad; Saccharomyces cerevisiae S288C CPA1, CPA2, URA2; Escherichia coli K-12 carA, carB; Arabidopsis thaliana CARA, CARB; Bacillus subtilis subsp. subtilis str. 168 pyrAA, pyrAB, carA, carB]; no enzyme assigned; carbamate kinase (EC 2.7.2.2) [Escherichia coli K-12 allK]
   note: the first step of the two-step reaction (see R00150, R01395+R12185)   the last step of the multi-step reaction (see R00575, R00256+R10948+R10949+R01395); natural substrates, multi-step reaction
   ids: KEGG R01395; MetaCyc RXN-14196; SABIO-RK 1589; BRENDA BR51479
29. NH3 + 2 H2O + 3 oxidized ferredoxin = nitrite + 3 reduced ferredoxin + 7 H+
   enzyme: ferredoxin-nitrite reductase (EC 1.7.7.1) [Arabidopsis thaliana NIR1]; assimilatory sulfite reductase (ferredoxin) (EC 1.8.7.1) [Arabidopsis thaliana SIR]; no enzyme assigned
   note: natural substrates
   ids: KEGG R00790; MetaCyc FERREDOXIN--NITRITE-REDUCTASE-RXN; SABIO-RK 1137; BRENDA BR36987
30. NH3 + 3 NADP+ + 2 H2O = nitrite + 3 NADPH + 5 H+
   enzyme: nitrite reductase [NAD(P)H] (EC 1.7.1.4) [Bacillus subtilis subsp. subtilis str. 168 nasD, nasE]; ferredoxin-nitrite reductase (EC 1.7.7.1) [Arabidopsis thaliana NIR1]; assimilatory sulfite reductase (NADPH) (EC 1.8.1.2) [Saccharomyces cerevisiae S288C MET10, MET5; Escherichia coli K-12 cysI, cysJ; Bacillus subtilis subsp. subtilis str. 168 cysI, cysJ]
   note: NADH (see R00787)   NH3 + H2O <=> NH4OH; natural substrates
   ids: KEGG R00789; MetaCyc RXN0-6377; BRENDA BR36928
31. NH3 + 3 NAD+ + 2 H2O = nitrite + 3 NADH + 5 H+
   enzyme: hydroxylamine reductase (NADH) (EC 1.7.1.10); nitrite reductase (NADH) (EC 1.7.1.15) [Escherichia coli K-12 nirB, nirD]; nitrite reductase [NAD(P)H] (EC 1.7.1.4) [Bacillus subtilis subsp. subtilis str. 168 nasD, nasE]
   note: NADPH (see R00789)   NH3 + H2O <=> NH4OH; natural substrates
   ids: KEGG R00787; MetaCyc RXN-13854,RXN0-6377_WOP; BRENDA BR36928_WOP
32. NH3 + NAD+ + H2O = hydroxylamine + NADH + H+
   enzyme: hydroxylamine reductase (NADH) (EC 1.7.1.10); nitrite reductase [NAD(P)H] (EC 1.7.1.4) [Bacillus subtilis subsp. subtilis str. 168 nasD, nasE]; hydroxylamine reductase (EC 1.7.99.1) [Escherichia coli K-12 hcp]
   note: not using NADH directly, but electron-transferring (ec 1.7.99.1, see R00284); natural substrates
   ids: KEGG R00143; MetaCyc HYDROXYLAMINE-REDUCTASE-NADH-RXN; BRENDA BR36990
Gene names in square brackets are Swiss-Prot proteins with that EC number.